pard3ab (ZFIN:ZDB-GENE-030925-47)
GO-CAM causal activity model. Organism: Danio rerio.

Annotated activities:
- pard3ab acts causally upstream of or within camera-type eye development [mutant phenotype: PMID 15081374]
- pard3ab acts causally upstream of or within protein localization to cell junction [mutant phenotype: PMID 28790366]
- pard3ab acts causally upstream of or within cell migration in hindbrain [mutant phenotype: PMID 17392791]
- pard3ab acts causally upstream of or within neuroblast proliferation [mutant phenotype: PMID 20453852]
- pard3ab acts causally upstream of or within actin cytoskeleton organization [mutant phenotype: PMID 28790366]
- pard3ab acts causally upstream of or within establishment or maintenance of epithelial cell apical/basal polarity [mutant phenotype: PMID 15081374]
- pard3ab acts causally upstream of or within myelination in peripheral nervous system [mutant phenotype: PMID 22128191]
- pard3ab acts causally upstream of or within regulation of collateral sprouting in absence of injury [genetic interaction: PMID 24218155]
- pard3ab acts causally upstream of or within establishment of centrosome localization [mutant phenotype: PMID 20138861]
- pard3ab acts causally upstream of or within photoreceptor cell outer segment organization [mutant phenotype: PMID 25144710]
- pard3ab acts causally upstream of or within dorsal aorta development [mutant phenotype: PMID 28790366]
- pard3ab acts causally upstream of or within central nervous system myelination [mutant phenotype: PMID 22128191]
- pard3ab acts causally upstream of or within regulation of cell shape [mutant phenotype: PMID 28790366]
- pard3ab acts causally upstream of or within not neural crest cell migration [mutant phenotype: PMID 25130183]
- pard3ab acts causally upstream of or within neural crest cell migration [mutant phenotype: PMID 24173803]
- pard3ab acts causally upstream of or within embryonic eye morphogenesis [mutant phenotype: PMID 15081374]
- pard3ab acts causally upstream of or within not neural crest cell differentiation [mutant phenotype: PMID 25130183]
- pard3ab acts causally upstream of or within not neural crest cell delamination [mutant phenotype: PMID 25130183]
- pard3ab acts causally upstream of or within blood vessel lumenization [mutant phenotype: PMID 28790366]
- pard3ab acts causally upstream of or within not myelination in peripheral nervous system [mutant phenotype: PMID 25130183]
- pard3ab acts causally upstream of or within contact inhibition [mutant phenotype: PMID 25130183]
Other statements:
- pard3ab (located in apical plasma membrane) [direct assay: PMID 12835393]
- pard3ab (located in cell-cell junction) [direct assay: PMID 28790366]
- pard3ab (located in cytoplasm) [direct assay: PMID 18817769]